MNXR104668: Triacylglycerol acylhydrolase (16:0/18:1(11Z)/18:1(9Z))

Reaction: (9Z)-octadecenoate (MNXM1364393) + 1,2-Diacyl-sn-glycerol (1-hexadecanoyl,2-(11Z)-octadecenoyl, 16:0/18:1(11Z)) (MNXM145578) = Triacylglycerol (16:0/18:1(11Z)/18:1(9Z)) (MNXM728646) + H2O (WATER)
Not balanced or not checked.
Compounds:
- (9Z)-octadecenoate (MNXM1364393; chebi:30823), C18H33O2, charge -1, SMILES CCCCCCCC/C=C\CCCCCCCC(=O)[O-]
- 1,2-Diacyl-sn-glycerol (1-hexadecanoyl,2-(11Z)-octadecenoyl, 16:0/18:1(11Z)) (MNXM145578; biggM:12dgr16018111Z)
- Triacylglycerol (16:0/18:1(11Z)/18:1(9Z)) (MNXM728646; biggM:tag16018111Z1819Z)
- H2O (WATER; mnx:WATER), H2O, charge 0, SMILES [H]O[H]

The same reaction in each source database:
- BiGG TAGAH16018111Z1819Z (Triacylglycerol acylhydrolase (16:0/18:1(11Z)/18:1(9Z))): H+ + 1,2-Diacyl-sn-glycerol (1-hexadecanoyl,2-(11Z)-octadecenoyl, 16:0/18:1(11Z)) + Octadecenoate (18:1(9Z)) = H2O H2O + Triacylglycerol (16:0/18:1(11Z)/18:1(9Z))
